SynGO synapse annotation of Adam10
GO-CAM causal activity model. Organism: Mus musculus.
Rationale: Background: This paper shows that NLG1 is proteolytically cleaved in a two step process by the ADAM10 and gamma-secretase protease in sequence. Cleavage by ADAM10 ratains the synaptogenic activity of NLG1, but is needed for gamma-sectretase to complete the job and remove NLG1 activity. Fig.2: "Proteolytic Processing of NLG1 in Presenilin or ADAM Knockout Cells" - "Next we analyzed the metabolism of NLGs in mouse embryonic fibroblasts from Psen1-/-/Psen2-/- double knockout mice (DKO cells), which completely lacks the γ-secretase activity (Herreman et al., 2000). Accumulation of NLG-CTFs was observed upon the overexpression of hemagglutinin (HA)-tagged NLGs in DKO cells (Figure 2A). However, the levels of the accumulated NLG-CTFs were significantly reduced by the coexpression of human PS1, indicating that γ-secretase activity is responsible for the processing of NLG-CTFs" - "To test whether ADAM10 is involved in the processing of NLGs, we overexpressed HA-tagged NLG1 or NLG2 in murine embryonic fibroblasts (MEFs) obtained from ADAM10 knockout (Adam10-/-) or heterozygous (Adam10+/-) mice (Figure 2B) (Hartmann et al., 2002). In Adam10-/- MEF, the generation of sNLG1 was significantly reduced. In contrast, no change in NLG1 processing was observed in MEFs obtained from knockout mice of other ADAMs (i.e., Adam8-/-, Adam17-/-, Adam19-/-, Adam9-/-;Adam12-/-;Adam15-/- [TKO]) " Fig.3: "Pharmacological and Genetic Analyses of NLG1 Shedding in Neurons - "To further examine the role of ADAM10 in the processing of endogenous NLG1, we treated rat primary neurons obtained from E18 pups with INCB3619, a known ADAM10/17 inhibitor (Witters et al., 2008). INCB3619 abolished the secretion of sNLG1 in a similar manner to that of sAPPα, the latter being generated by ADAM10 (IC50: 1.6 μM) " - "Moreover, overexpression of ADAM10 in mouse primary neurons increased the production of sNLG1 (Figure S2B). Lastly, to demonstrate the physiological significance of ADAM10 in NLG1 processing in vivo, we incubated the brain microsome from postnatal day (P) 18 neuron-specific conditional ADAM10 knockout mice (Adam10flox/flox; CamKII-Cre) (Figure 3I). Notably, the levels of NLG1-FL were increased in the microsome fractions from brains of Adam10 conditional knockout mice, whereas sNLG1 production was significantly decreased (Figures 3J and 3K). Taken together, we concluded that the major physiological sheddase of NLG1 in brain is ADAM10." Fig.5: "Activity-Dependent Shedding of NLG1 in Primary Neurons" - "To investigate the effect of synaptic activity on NLG1 processing, we treated rat primary neuronal culture at day in vitro (DIV) 11 with a set of compounds. Fifteen minute treatments with glutamate or NMDA significantly increased the sNLG1 level in the conditioned media, which was abolished by addition of NMDA receptor antagonists (i.e., D-AP5 and MK-801)" Fig.8: "Effect of Truncated NLG1 on Spine Formation" - "To analyze the functional impact of NLG1 processing on its spinogenic activity, we overexpressed NLG1 and its derivatives in dentate granule cells of the organotypic hippocampal slice culture obtained from P6 rat, in which local-circuit synaptic interactions are preserved. Overexpression of NLG1-FL significantly increased the spine density at the apical dendrites of granule cells. " - "Unexpectedly, NLG1-ΔE increased the spine density at a similar level to NLG1-FL, suggesting that the NLG1-CTF lacking the ectodomain retains the spinogenic effect. However, NLG1-ICD failed to increase the spine density. Thus, the function of membrane-tethered form of NLG1-ICD (aka, NLG1-ΔE or NLG1-CTF) was abolished by liberation from the membrane by the γ-secretase cleavage and subsequent degradation. Finally, to directly test whether NLG1 shedding modulates the spinogenic function, we analyzed the dendritic spines of transfected rat hippocampal primary neurons obtained from E18 pups (Figure 8C). We transfected wild-type or PKQQ/AAAA mutant NLG1 together with green fluorescent protein (GFP) into primary neurons at DIV6 and fixed them at DIV20. The numbers of spines in neurons expressing wild-type NLG1 showed an increased trend compared to those in mock-transfected neurons, but not with a statistical significance. However, the spine density was significantly increased in neurons transfected with the mutant NLG1 (Figure 8D), suggesting that cleavage-deficient mutation enhanced the NLG1 function in primary neurons.". Experimental description: - "Hippocampal slice cultures were prepared from P6 rats as previously described..." - "Transfection of mutant NLG1 in rat hippocampal primary neurons were performed ..." - "For in vitro Cre-mediated Adam10 ablation, primary cortical neurons were obtained from E16 pups of Adam10flox/flox mice, ..." - Species of over-expressed ADAM10 is not stated in the publication.
Gene products: Adam10

Annotated activities:
1. activity of Adam10 [cell fractionation, cell-based assay, confocal microscopy, knockout, over expression analysis, pharmacological assay, qualitative western immunoblotting: PMID 23083742]
   part of: regulation of postsynapse organization (occurs in glutamatergic synapse (part of hippocampal formation)) [PMID 23083742]